Organism: Pediococcus pentosaceus (strain ATCC 25745 / CCUG 21536 / LMG 10740 / 183-1w)

Sub-pathway: CoA from (R)-pantothenate
Step 4 of 5: Phosphopantetheine adenylyltransferase, gene coaD (PEPE_1152), UniProt Q03F16, EC 2.7.7.3
  (R)-4'-phosphopantetheine + ATP + H(+) = 3'-dephospho-CoA + diphosphate [RHEA:19801]
  Cofactors: Mg(2+)
  Location: Cytoplasm
  Function: Reversibly transfers an adenylyl group from ATP to 4'-phosphopantetheine, yielding dephospho-CoA (dPCoA) and pyrophosphate.
  Evidence for the pathway: by sequence model

Pathway: coenzyme A biosynthesis (cofactor biosynthesis) in Pediococcus pentosaceus (strain ATCC 25745 / CCUG 21536 / LMG 10740 / 183-1w).
